LCMT2 (Homo sapiens): relations recorded in HumanCyc
These relations were computed from reaction records, so a cited paper may support only one of the underlying steps.

LCMT2 catalyses a step that follows the step catalysed by CA1; CA10; CA11; CA13; CA3; CA4; CA5A; CA5B; CA5BP1; CA6; CA7; CA8; CA9; MAT1A [PMID 9175157]; MAT2A [PMID 9175157]; MAT2B [PMID 9175157].
LCMT2 catalyses a step that precedes the step catalysed by AHCY [PMID 18769049]; AHCYL1; AHCYL2.